MCM6 (SGD:S000003169)
GO-CAM causal activity model. Organism: Saccharomyces cerevisiae S288C.

Annotated activities:
- MCM6 has DNA replication origin binding [PMID 16824194]
- MCM6 acts in pre-replicative complex assembly involved in nuclear cell cycle DNA replication [PMID 16824194]
- MCM6 acts in double-strand break repair via break-induced replication [PMID 20516198]
- MCM6 acts in DNA replication [PMID 15723534]
- MCM6 acts in DNA strand elongation involved in DNA replication [PMID 10834843]
- MCM6 has single-stranded DNA helicase activity [PMID 15723534]
- MCM6 has zinc ion binding [PMID 30358795]
Other statements:
- MCM6 (contributes to 3'-5' DNA helicase activity) [PMID 13679365]
- MCM6 (contributes to DNA helicase activity) [PMID 15723534]
- MCM6 (contributes to four-way junction helicase activity) [PMID 13679365]
- MCM6 (contributes to single-stranded DNA helicase activity) [PMID 18657510]
- MCM6 (located in cytoplasm) [PMID 10704410]
- MCM6 (located in nucleus) [PMID 10704410]
- MCM6 (part of CMG complex) [PMID 26524492]
- MCM6 (part of DNA replication preinitiation complex) [PMID 9554851]
- MCM6 (part of MCM complex) [PMID 12480933]
- MCM6 (part of MCM core complex) [PMID 13679365]
- MCM6 (part of nuclear pre-replicative complex) [PMID 16824194]